Organism: Homo sapiens
Category: Metabolite Pathway / Drug Action

Compounds and other labels in the diagram:
Pilocarpine

Pathway: Pilocarpine Drug Metabolism Action Pathway (SMP0143508, PW145176)